Reaction: H+ + NADPH + O2 + 17alpha-Hydroxyprogesterone <-> H2O + NADP+ + 21-Deoxycortisol (SABIO-RK)